DAPP1 (Homo sapiens): relations recorded in Comparative Toxicogenomics Database
Gene-to-gene relations here were derived automatically, often by joining two papers through a shared chemical. They need not mean that one gene acts on the other.

DAPP1 is affected by 17beta-estradiol [PMID 31614463]; Arsenic Trioxide [PMID 20458559]; CGP 52608 [PMID 28238834]; Delta(9)-tetrahydrocannabinol [PMID 29691375]; N(alpha)-methyl-L-tryptophan [PMID 31054353]; all-trans-retinoic acid [PMID 33167477]; aristolochic acid A [PMID 33212167]; benzo[a]pyrene [PMID 27901495]; bis(2-ethylhexyl) phthalate [PMID 31163220]; bisphenol A [PMID 31601247]; cisplatin [PMID 27594783]; crocidolite asbestos [PMID 29523930]; formaldehyde [PMID 27664576]; fulvestrant [PMID 31601247]; hydrogen peroxide [PMID 21179406]; hydroquinone [PMID 31256213]; nickel atom [PMID 25583101]; silicon dioxide [PMID 25351596]; sodium arsenite [PMID 29319823]; sulforaphane [PMID 31838189]; zoledronic acid [PMID 20977926, 24714768].
DAPP1 is in a complex with RORA.